PRPF8 (PRP8 pre-mRNA processing factor 8 homolog (S. cerevisiae))
Signalling relations curated in SPIKE. Organism: Homo sapiens.

- Member of: U5 snRNP (complex)
- Upstream: ATM regulates (effect not stated) PRPF8 by phosphorylation. Shelly [Matsuoka 2007, PMID 17525332]
- Interacts with: SNRNP200 (Y2H) [PMID 17145710]; MYC (IP) [PMID 17353931]; SNRNP40 (Y2H) [PMID 17145710, 17353931]; SNRPB (IP) [PMID 17353931]; TOP1 (Y2H) [PMID 17145710]; SNURF (IP) [PMID 17353931]; EFTUD2 (Y2H) [PMID 17145710]; SF3A2 [PMID 17332742]; CD2BP2 (Y2H) [PMID 17145710, 17353931]; NFKB2 (IP) [PMID 14743216]; PRPF40A (IP) [PMID 16713569]; RNPS1 (IP) [PMID 17353931]